Data on one enzyme class from the literature (BRENDA)
Reaction: ATP + L-glutamate + 4-amino butanoyl-[BtrI acyl-carrier protein] = ADP + phosphate + 4-(gamma-L-glutamylamino)butanoyl-[BtrI acyl-carrier protein]
Natural substrates and products in Niallia circulans: ATP + L-glutamate + 4-aminobutanoyl-[BtrI acyl-carrier protein] -> ADP + phosphate + 4-(gamma-L-glutamylamino)butanoyl-[BtrI acyl-carrier protein] [Li 2005]; ATP + L-glutamate + BtrI acyl-carrier protein -> ADP + phosphate + L-glutamyl-[BtrI acyl-carrier protein] [Li 2005]
Substrates and products in Niallia circulans: ATP + 4-aminobutanoate + BtrI acyl-carrier protein -> ADP + phosphate + 4-aminobutanoyl-S-[BtrI acyl-carrier protein] (product: GABA-S-BtrI is closely related to holo-BtrI) [Li 2005]; ATP + L-glutamate + 4-aminobutanoyl-[BtrI acyl-carrier protein] -> ADP + phosphate + L-Glu-4-aminobutanoyl-S-[BtrI acyl-carrier protein] (BtrJ is able to catalyze ligation of a second L-glutamate molecule to GABA-S-BtrI, forming an amide bond) [Li 2005]; the reaction mechanism is proposed to involve the generation of an acylphosphate intermediate via hydrolysis of ATP to ADP. No activity with (2S)-4-amino-2-hydroxybutyrate, AHBA. No gamma-L-Glu-gamma-L-Glu-S-BtrI produced in the BtrJ assay [Li 2005]
Cofactors in Niallia circulans: ATP (dependent on) [Li 2005]
Metals and ions in Niallia circulans: Mg2+ (essentially required) [Li 2005]; Mn2+ (essentially required, activates) [Li 2005]
Function in Niallia circulans: evolution (BtrJ belongs to the ATP-grasp superfamily) [Li 2005]; metabolism (butirosin biosynthetic cluster, proceeds via intermediates tethered to a specific acyl carrier protein and gamma-glutamylation of an ACP-derived gamma-aminobutyrate intermediate. The pathway involves the acyl carrier protein BtrI, an ATP-dependent ligase BtrJ, a pyridoxal phosphate-dependent decarboxylase BtrK, and a two-component flavin-dependent monooxygenase system BtrO and BtrV, overview) [Li 2005]
Subunits in Niallia circulans: monomer (1 * 48600, about, SDS-PAGE, 1 * 50962, His6-tagged BtrJ, mass spectrometry, 1 * 50969, His6-tagged BtrJ, sequence calculation) [Li 2005]; purified BtrJ shows aggregation in solution, preventable by DTT [Li 2005]
Molecular weight in Niallia circulans: 48600 Da (1 * 48600, about, SDS-PAGE, 1 * 50962, His6-tagged BtrJ, mass spectrometry, 1 * 50969, His6-tagged BtrJ, sequence calculation) [Li 2005]; 50962 Da (1 * 48600, about, SDS-PAGE, 1 * 50962, His6-tagged BtrJ, mass spectrometry, 1 * 50969, His6-tagged BtrJ, sequence calculation) [Li 2005]; 50969 Da (1 * 48600, about, SDS-PAGE, 1 * 50962, His6-tagged BtrJ, mass spectrometry, 1 * 50969, His6-tagged BtrJ, sequence calculation) [Li 2005]
Cloning in Niallia circulans: gene btrJ, butirosin genetic cluster organization, overview. Expression of N-terminal His6-tagged BtrJ [Li 2005]
Natural substrates and products in Niallia circulans NR3312: ATP + L-glutamate + 4-aminobutanoyl-[BtrI acyl-carrier protein] -> ADP + phosphate + 4-(gamma-L-glutamylamino)butanoyl-[BtrI acyl-carrier protein] [Li 2005]; ATP + L-glutamate + BtrI acyl-carrier protein -> ADP + phosphate + L-glutamyl-[BtrI acyl-carrier protein] [Li 2005]
Substrates and products in Niallia circulans NR3312: ATP + 4-aminobutanoate + BtrI acyl-carrier protein -> ADP + phosphate + 4-aminobutanoyl-S-[BtrI acyl-carrier protein] (product: GABA-S-BtrI is closely related to holo-BtrI) [Li 2005]; ATP + L-glutamate + 4-aminobutanoyl-[BtrI acyl-carrier protein] -> ADP + phosphate + L-Glu-4-aminobutanoyl-S-[BtrI acyl-carrier protein] (BtrJ is able to catalyze ligation of a second L-glutamate molecule to GABA-S-BtrI, forming an amide bond) [Li 2005]; the reaction mechanism is proposed to involve the generation of an acylphosphate intermediate via hydrolysis of ATP to ADP. No activity with (2S)-4-amino-2-hydroxybutyrate, AHBA. No gamma-L-Glu-gamma-L-Glu-S-BtrI produced in the BtrJ assay [Li 2005]

Enzyme: EC 6.2.1.39: [butirosin acyl-carrier protein]-L-glutamate ligase.
Class: Ligases > Forming carbon-sulfur bonds > Acid-thiol ligases
Synonyms: BtrJ, [BtrI acyl-carrier protein]L-glutamate ligase
KEGG pathways: Biosynthesis of secondary metabolites
MetaCyc pathways: butirosin biosynthesis
Protein in Niallia circulans: btrJ (Q4H4E7) (gene btrJ) [Li 2005]
Names used in Niallia circulans: BtrJ [Li 2005]
Protein in Niallia circulans NR3312: btrJ (Q4H4E7) (gene btrJ) [Li 2005]

References:
[Li 2005] Li, Y.; Llewellyn, N.M.; Giri, R.; Huang, F.; Spencer, J.B. Biosynthesis of the unique amino acid side chain of butirosin: possible protective-group chemistry in an acyl carrier protein-mediated pathway (2005), Chem. Biol., 12, 665-675.